Regulon: Crp regulon
Organism: Bacteroides fragilis NCTC 9343
Source: RegPrecise 3
Regulator type: Transcription factor
Regulation mode: activator
Size: 26 genes in 11 operons
Method: comparative genomics reconstruction; positions are relative to the first gene's start codon
Regulator family: CRP
Regulator locus tag: BF0954
Regulog: Crp - Bacteroidaceae

Regulated operons:
Operon pflB-pflA
  Site: TTTTATGCTATTCAACATAAAA at -107 (score 6.3)
  pflB (BF1323): Pyruvate formate-lyase (EC 2.3.1.54)
  pflA (BF1322): Pyruvate formate-lyase activating enzyme (EC 1.97.1.4)
Operon susC_Crp-4-susD_Crp-4
  Site: TTCTATGTTATTAGACATAAAA at -162 (score 5.4)
  susC_Crp-4 (BF0594): TonB-dependent outer membrane transporter of oligosaccharides
  susD_Crp-4 (BF0595): Outer membrane polysaccharide binding protein for oligosaccharides
Operon crp-hex
  Site: ATTTGTGCTTTATAACACAGTT at -33 (score 4.6)
  crp (BF0954): transcriptional regulator, Crp/Fnr family
  hex (BF0953): Beta-hexosaminidase (EC 3.2.1.52)
Operon COG3533-BF0317-BF0318
  Site: GTATATGTTTTGTAACATAATA at -143 (score 5.7)
  COG3533 (BF0316): Six-hairpin glycosidase-like, COG3533 family
  BF0317: Alpha-N-arabinofuranosidase (EC 3.2.1.55)
  BF0318: Alpha-rhamnosidase
Operon PF09719
  Site: TAATCTGTTATATAACATAATT at -99 (score 5.9)
  PF09719 (BF2582): Putative redox-active protein (C_GCAxxG_C_C)
Operon serB
  Site: TTTTATGTTATTTAGCATAAAT at -71 (score 6.2)
  serB (BF2389): Phosphoserine phosphatase (EC 3.1.3.3)
Operon BT1272
  Site: TATTATGTTACAAAACATATAC at -90 (score 5.7)
  BT1272 (BF0315): Transcriptional regulator, GntR family
Operon BF3646
  Site: TTTTATGTTGAATAACATATTT at -151 (score 6)
  BF3646: hypothetical protein
Operon PF01694-PF01694-PF03372
  Sites: ATATATGTTACACAAAAGATAT at -227 (score 5); TTTTCTGTTGTAGAACAGAATT at -105 (score 5.7)
  PF01694 (BF4221): Peptidase S54, rhomboid domain
  PF01694 (BF4222): Peptidase S54, rhomboid domain
  PF03372 (BF4223): Endonuclease/exonuclease/phosphatase
Operon xylR-xylB-xylA-xylE
  Site: AACAATGCTTTATAGCATATTA at -81 (score 4.6)
  xylR (BF2354): Predicted regulator of xylose utilization, NrtR family
  xylB (BF2355): Xylulose kinase (EC 2.7.1.17)
  xylA (BF2356): Xylose isomerase (EC 5.3.1.5)
  xylE (BF2357): D-xylose proton-symporter XylE
Operon fucR-fucI-fucO-fucA-fucK-fucP
  Site: TTTGATGTTGTATAACATACCA at -114 (score 5.6)
  fucR (BF0210): Transcriptional regulator of fucose utilization, GntR family
  fucI (BF0211): L-fucose isomerase (EC 5.3.1.25)
  fucO (BF0212): Lactaldehyde reductase (EC 1.1.1.77)
  fucA (BF0213): L-fuculose phosphate aldolase (EC 4.1.2.17)
  fucK (BF0214): L-fuculokinase (EC 2.7.1.51)
  fucP (BF0215): L-fucose permease
